Reaction: 4-amino-4-deoxychorismate(1-) (CHEBI:58406) => 4-aminobenzoate (CHEBI:17836) + pyruvate (CHEBI:15361) + hydron (CHEBI:15378)

Catalytic residues:
- Lys140 (Lys159 in PDB 1et0 chain A, CATH 3.20.10.10): covalently attached, electron pair acceptor, electron pair donor, hydrogen bond acceptor, hydrogen bond donor, nucleofuge, nucleophile, proton acceptor, proton donor
- Glu173 (Glu193 in PDB 1et0 chain A, CATH 3.20.10.10): electrostatic stabiliser, hydrogen bond acceptor
- Thr28 (Thr38 in PDB 1et0 chain A, CATH 3.30.470.10): hydrogen bond acceptor, hydrogen bond donor, proton acceptor, proton donor, proton relay

Mechanism proposal 1 (rating 3 of 3): Lys159 forms a Schiff base linkage to PLP, attaching it to the active site. The amino group of ADC nucleophilically attacks the C4' of PLP. This forms a PLP-ADC Schiff base linkage and releases Lys159. Lys159 forms a hydrogen bond with Thr38, decreasing the free energy level of the external aldimine form of the enzyme.The hydroxyl of Thr38 makes a van der Waals contact with the methylene group of ADC. The alpha-carbon of the substrate is activated by the protonated Schiff base and the protonated pyridine ring. Lys159 acts as a general base and removes the alpha-proton of the alpha-carbon. This results in a quinonoid intermediate. The quinonoid intermediate is stabilised by the delocalisation of the cofactor-substrate Pi-system and the hydrogen bond between N1-H of the cofactor ring and Glu193. Thr38 acts as a general acid and protonates the olefin moiety, causing electrons to migrate towards the substrate from the cofactor. This results in release of pyruvate with aromatization of the six-membered ring of the substrate. Lys 159 nucleophilically attacks the C4' of PLP. This forms a PLP-Lys 159 Schiff base linkage and releases the substrate.
Step 1. The amine of the substrate attacks the PLP cofactor in a nucleophilic addition and the bound Lys159 deprotonates the newly attached amine.
Step 2. The secondary amine initiates an elimination of the covalently bound lysine, forming free PLP and lysine in a neutral state.
Step 3. Lys159 deprotonates the CH adjacent to the bound amine, resulting in double bond rearrangement with the PLP cofactor acting as an electron sink.
Step 4. The PLP feeds the electrons back, resulting in the cleavage of the C-O attached to the aromatic ring and the C=C of the released substrate deprotonating Lys159.
Step 5. The amine of Lys159 attacks the PLP in a nucleophilic addition reaction, the secondary amine of the attached substrate reprotonates from the bound Lys159.
Step 6. The secondary amine that results from the initial attack initiates an elimination of the covalently bound product, resulting in 4-aminobenzoate and the regenerated PLP cofactor
Chemical components: bimolecular nucleophilic addition, enzyme-substrate complex formation, native state of cofactor regenerated, overall product formed, native state of enzyme regenerated, enzyme-substrate complex cleavage, proton relay, unimolecular elimination by the conjugate base, intermediate collapse, cofactor used, overall reactant used, intermediate formation, proton transfer
References: (PMID:10876155); (PMID:23818518)

Mechanism proposal 2 (rating 1 of 3): This alternative mechanism follows the same path as the other proposal other than pyruvate being eliminated intramolecularly. However the majority of evidence suggests the other mechanism is correct.
Step 1. The amine of the substrate attacks the PLP cofactor in a nucleophilic addition and the bound Lys159 deprotonates the newly attached amine.
Step 2. The secondary amine initiates an elimination of the covalently bound lysine, forming free PLP and lysine in a neutral state.
Step 3. Pyruvate is eliminated intramolecularly, generating the aromatic ring.
Step 4. The amine of Lys159 attacks the PLP in a nucleophilic addition reaction, the secondary amine of the attached substrate reprotonates from the bound Lys159.
Step 5. The secondary amine that results from the initial attack initiates an elimination of the covalently bound product, resulting in 4-aminobenzoate and the regenerated PLP cofactor
Chemical components: bimolecular nucleophilic addition, enzyme-substrate complex formation, native state of cofactor regenerated, overall product formed, native state of enzyme regenerated, enzyme-substrate complex cleavage, unimolecular elimination by the conjugate base, intermediate collapse, cofactor used, overall reactant used, intermediate formation, proton transfer, intramolecular elimination
References: (PMID:25710100)

The enzyme is aminodeoxychorismate lyase (class IV) (EC 4.1.3.38), M-CSA entry 305. Reference protein: pabC (P28305) of Escherichia coli (strain K12).
4-Amino-4-Deoxychorismate Lyase (ADCL), sourced from Escherichia coli is a member of the fold-type IV of PLP dependent enzymes. It converts 4-amino-4-deoxychorismate (ADC) to p-aminobenzoate and pyruvate during the process of tetrahydrofolate biosynthesis. P-aminobenzoate is a precursor of folic acid. ADCL is a homodimer and shows the re-face specific hydrogen transfer typical of a member of the fold-type IV family.
